Polypeptide chain elongation in Streptococcus uberis (strain ATCC BAA-854 / 0140J)

Class: Protein biosynthesis

Member: Elongation factor P, gene efp (SUB1548), UniProt B9DVJ6
  Location: Cytoplasm
  Function: Involved in peptide bond synthesis. Stimulates efficient translation and peptide-bond synthesis on native or reconstituted 70S ribosomes in vitro. Probably functions indirectly by altering the affinity of the ribosome for aminoacyl-tRNA, thus increasing their reactivity as acceptors for peptidyl transferase.
  Evidence for the pathway: by sequence model
